Relations of Homo sapiens PRKAB1 in PhosphoSitePlus, through Pathway Commons

PRKAB1 controls phosphorylation of NEDD4L [PMID 21501591]; PDHA1 [PMID 18220336, 19276368, 19367720, 20044836, 20068231, 20164059 and 25 more]; POU2F1 [PMID 18669648, 18691976, 20068231, 20097925, 21406692, 21712546 and 8 more]; PROX1 [PMID 20166139, 22617229, 23749302, 24117733, 24349301, 27251275 and 1 more]; SKP2 [PMID 30413706, 33661942, 38396292]; SRSF1 [PMID 23186163, 32453427, 36417875]; STIM1 [PMID 16674116, 17137347, 18578522, 19367720, 19651622, 19690332 and 27 more].
PRKAB1 has its phosphorylation controlled by PRKAA1 [PMID 17728241, 18088087, 18669648, 18691976, 19276368, 19362540 and 37 more]; PRKACA [PMID 19369195, 19376078, 19942859, 20097925, 24719451].